theobromine biosynthesis I

Organisms with evidence: Camellia ptilophylla, Camellia irrawadiensis, Theobroma cacao
Source: PlantCyc 17.0

Steps:
1. S-adenosyl-L-methionine + xanthosine => 7-methylxanthosine + S-adenosyl-L-homocysteine (EC 2.1.1.158; RXN-7596)
   enzyme: xanthosine:S-adenosylmethionine 7-N-methyltransferase [Coffea arabica], encoded by CaXMT1; evidence: PMID 12746542. Note: The recombinant CaXMT1 protein, derived from a cDNA clone isolated from immature fruits of coffee, specifically converts xanthosine to 7-methylxanthosine. XMP is not an effective substrate. The CaXMT1 gene is expressed in young and expanded leaves, flower buds, immature fruits, but not in mature fruits.
   enzyme: xanthosine:S-adenosyl-L-methionine 7-N-methyltransferase [Coffea arabica], encoded by CmXRS1; evidence: PMID 12860386. Note: The purified recombinant enzyme catalyzes the first N-methylation reaction in caffeine biosynthesis. It only has 7-N-methylation activity that converts xanthosine to 7-methylxanthosine. It does not have the 1-N- or 3-N-methylation activity. XMP is not an effective substrate. The coffee CmXRS1 gene is expressed in developing endosperms, young leaves, and flower buds. The strongest expression was found in the developing endosperm.
2. 7-methylxanthosine + H2O => D-ribofuranose + 7-methylxanthine + H+ (EC 3.2.2.25; RXN-7597)
   enzyme: 7-methylxanthosine hydrolase [Camellia sinensis], gene not recorded (protein N-methyl nucleosidase); inhibited by EDTA, 7-methylxanthine. Note: The partially purified tea N-methyl nucleosidase hydrolyzes 7-methylxanthosine to 7-methylxanthine. It has broad substrate specificities and effectively hydrolyzes 3- and 7-methylpurines, including 3-methyladenosine p-toluenesulfonate, 7-methylguanosine, 3- and 7-methylinosine, 3- and 7-methylxanthosine.
3. S-adenosyl-L-methionine + 7-methylxanthine => H+ + theobromine + S-adenosyl-L-homocysteine (EC 2.1.1.159; RXN-7598)
   enzyme: 7-methylxanthine:S-adenosyl-L-methionine 3-N-methyltransferase [Coffea arabica], encoded by CCS1; evidence: PMID 12527364. Note: Seven cDNA clones of tentative caffeine synthase were isolated from coffee. They share very high homology among themselves (over 80% identity on the amino acid level), but low homology (40%) with the tea caffeine synthase TCS1, known sequences of salicylic acid carboxyl methyltransferase, benzoic acid carboxyl methyltransferase, and jasmonic acid carboxyl methyltransferase. The tissue-specific expression patterns and transcript intensities of these tentative coffee caffeine synthase genes vary, but they are all expressed in young leaves, developing endosperms, and flower buds. The recombinant CCS1, in the protein's native form, shows dual methylation activities that can convert 7-methylxanthine to theobromine and theobromine to caffeine. In addition, the enzyme also uses paraxanthine as an effective substrate and converts it to caffeine.
   enzyme: 7-methylxanthine:S-adenosyl-L-methione 3-N-methyltransferase [Coffea arabica], encoded by CaMXMT1; evidence: PMID 11108716. Note: The recombinant CaMXMT1 protein has substrate specificity almost exclusively towards 7-methylxanthine. It has low activity towards paraxanthine, and no activity towards xanthosine, XMP, or theobromine.
   enzyme: 7-methylxanthine:S-adenosyl-L-methionine 3-N-methyltransferase [Coffea arabica], encoded by CaMXMT2
   enzyme: 7-methylxanthine:S-adenosyl-L-methionine 3-N-methyltransferase [Camellia sinensis], gene not recorded (protein caffeine synthase); evidence: PMID 10364410. Note: The caffeine synthase purified from young tea leaves has 3-N- and 1-N-methyltransferase activities. It has high activities towards 7-methylxanthine and paraxanthine, and lower activities towards theobromine and 3-methylxanthine. It has no enzyme activity towards xanthosine or XMP. The native enzyme is a monomer.
   enzyme: 7-methylxanthine:S-adenosyl-L-methionine 3-N-methyltransferase [Coffea arabica], encoded by CaDXMT1; evidence: PMID 12746542. Note: The recombinant CaDXMT1 catalyzes the conversion of 7-methylxansine to theobromine and theobromine to caffeine. In addition, CaDXMT1 also converts paraxanthine to caffeine. Paraxanthine appears to be the most preferred substrate. XMP is not an effective substrate. CaDXMT1 is predominantly expressed in immature fruits of coffee.
   enzyme: 7-methylxanthine:S-adenosyl-L-methionine 3-N-methyltransferase [Camellia sinensis], encoded by TCS1; evidence: PMID 10984041. Note: The recombinant TCS1 protein has high activities towards 7-methylxanthine and paraxanthine, and low activities towards theobromine and 1-methylxanthine. No enzyme activity was detected with xanthosine.

Genes (7): CaXMT1, CmXRS1, CCS1, CaMXMT1, CaMXMT2, CaDXMT1, TCS1

Identifier: PWY-5039
Pathway class: Purine Alkaloid Biosynthesis
Expected taxonomic range: Rubiaceae; Malvaceae; Theaceae
References: PMID 15128023

Summary:
Theobromine is the immediate precursor of caffeine biosynthesis in caffeine accumulating plants such as coffee and tea plants. However theobromine plants accumulate theobromine instead of caffeine as the major purine alkaloid. The biosynthetic pathway of theobromine is similar to the major pathway of caffeine biosynthesis caffeine biosynthesis I, except that conversion of theobromine to caffeine is very slow or blocked in these plants. In cocoa, the major sites of theobromine biosynthesis are the young pericarp and cotyledons of fruits[PMID 15128023]. In addition to fruits, significant amount of theobromine is also detected in young leaves. Theobromine level falls markedly when the leaves fully developed. Theobromine may play a role in protecting the young plant tissues against predators such as insect larvae. No enzyme information is avaible.
